Reaction: 2 Na(+) (MNXM27) [side 1] + ursodeoxycholate (MNXM728837) [side 1] = 2 Na(+) (MNXM27) [side 2] + ursodeoxycholate (MNXM728837) [side 2]
Mass and charge balanced. Transport between compartments.

The same reaction in each source database:
- BiGG: 2 Sodium [cytosol] + Ursodeoxycholate [cytosol] = 2 Sodium [extracellular] + Ursodeoxycholate [extracellular]
- VMH: 2 Sodium [extracellular] + Ursodiol [extracellular] => 2 Sodium [cytosol] + Ursodiol [cytosol]

Names: Ursodeoxycholic acid transport via sodium cotransport

Source identifiers: BiGG UDCHOLt2, VMH UDCHOLt2
MetaNetX MNXR163177
